Text mining of the figure suggests these Homo sapiens genes: TRIM37, RNF6, UBE3C, HUWE1, UBR2, NEDD4, KLHL5, CDC27, KLHL9, VHL, UBR1, PJA2, ITCH, GAN, WWP1, RNF111, LTN1, KLHL20, TRIP12, UBA6, HECTD1, UBE2H, NSF, SEC24D, SEC24A, CLASP2, GOLGB1, KIF2A, DYNLL2, COG6, COG5, MAPRE1, PPP2R5C, PPP2R5E, RANBP2, PAFAH1B1, WAPL, GOSR1, SPTBN1, STAG1, SMC1A, ATRX, SEC24B, PRKDC, SMARCA2, GOLPH3, ATR, RECQL, PIK3CA, RAD50, TP53BP1, ERCC4, REV3L, PI3

Caption: Bioinformatics analyses for the top two negatively co-expressed hub modules of SNHG7 in thyroid cancer. (A) Negatively co-expressed PPI hub module 1 contained 24 nodes and 276 edges. (B) GO and KEGG pathway analyses for negatively co-expressed hub module 1. (C) Module 2 contained 35 nodes and 182 edges. (D) GO and KEGG pathway analyses for the negatively co-expressed hub module 2. PPI, protein-protein interaction; GO, Gene Ontology; KEGG, Kyoto Encyclopedia of Genes and Genomes; SNHG7, small nucleolar RNA host gene 7.
Paper: Long non-coding RNA small nucleolar RNA host gene 7 is upregulated and promotes cell proliferation in thyroid cancer. Li Chen, et al. Oncol Lett. 2019 Nov;18(5):4726-4734. PMC6781492, F4
Pathway figure: Bioinformatics analyses for the top two negatively co-expressed hub modules of SNHG7 in thyroid cancer
